Subunit: FECH
Organism: Homo sapiens

Complexes listed under this subunit:
- FECH x2 [PDB; PDB:2po5, PDB:4f4d, PDB:2qd5, PDB:7ctc, PDB:2qd1, PDB:2qd4, PDB:3aqi, PDB:2pnj]
- ABCB10-ABCB7-FECH ABC transporter : ABCB7 x2, FECH x2, ABCB10 x2 [ComplexPortal; PMID 30765471, 14755292]